GNE-617
Mus musculus, Comparative Toxicogenomics Database, MeSH C000591022

Effects on cell and tissue processes:
- GNE-617 results in decreased photoreceptor cell maintenance, in Retina (PMID 25505128)
